RHEA:24284: aspartate-semialdehyde dehydrogenase

Enzyme classification: EC 1.2.1.11, aspartate-semialdehyde dehydrogenase
Equation: L-aspartate 4-semialdehyde + phosphate + NADP(+) = 4-phospho-L-aspartate + NADPH + H(+)
Left side:
- L-aspartate 4-semialdehyde [L-aspartic acid 4-semialdehyde zwitterion]: CHEBI:537519; formula C4H7NO3, charge 0; SMILES [NH3+][C@@H](CC=O)C(=O)[O-]
- phosphate [hydrogenphosphate]: CHEBI:43474; formula HO4P, charge -2; SMILES O=P([O-])([O-])O
- NADP(+) [NADP(3−)]: CHEBI:58349; formula C21H25N7O17P3, charge -3; SMILES NC(=O)c1ccc[n+]([C@@H]2O[C@H](COP(=O)([O-])OP(=O)([O-])OC[C@H]3O[C@@H](n4cnc5c(N)ncnc54)[C@H](OP(=O)([O-])[O-])[C@@H]3O)[C@@H](O)[C@H]2O)c1
Right side:
- 4-phospho-L-aspartate [4-phosphonato-L-aspartic acid(2−)]: CHEBI:57535; formula C4H6NO7P, charge -2; SMILES [NH3+][C@@H](CC(=O)OP(=O)([O-])[O-])C(=O)[O-]
- NADPH [NADPH(4−)]: CHEBI:57783; formula C21H26N7O17P3, charge -4; SMILES NC(=O)C1=CN([C@@H]2O[C@H](COP(=O)([O-])OP(=O)([O-])OC[C@H]3O[C@@H](n4cnc5c(N)ncnc54)[C@H](OP(=O)([O-])[O-])[C@@H]3O)[C@@H](O)[C@H]2O)C=CC1
- H(+) [hydron]: CHEBI:15378; formula H, charge 1; SMILES [H+]
Reaction SMILES (left to right): [H]C(=O)C[C@H]([NH3+])C(=O)[O-].O=P([O-])([O-])O.NC(=O)C1=CC=C[N+]([C@@H]2O[C@H](COP(=O)([O-])OP(=O)([O-])OC[C@H]3O[C@@H](N4C=NC5=C4N=CN=C5N)[C@H](OP(=O)([O-])[O-])[C@@H]3O)[C@@H](O)[C@H]2O)=C1>>[NH3+][C@@H](CC(=O)OP(=O)([O-])[O-])C(=O)[O-].NC(=O)C1=CN([C@@H]2O[C@H](COP(=O)([O-])OP(=O)([O-])OC[C@H]3O[C@@H](N4C=NC5=C4N=CN=C5N)[C@H](OP(=O)([O-])[O-])[C@@H]3O)[C@@H](O)[C@H]2O)C=CC1.[H+]
Status: approved, chemically balanced.
Gene Ontology function: GO:0004073 aspartate-semialdehyde dehydrogenase (NADP+) activity
Cross-references: EcoCyc ASPARTATE-SEMIALDEHYDE-DEHYDROGENASE-RXN; MetaCyc ASPARTATE-SEMIALDEHYDE-DEHYDROGENASE-RXN; KEGG R02291

Enzymes curated in Swiss-Prot (55 proteins, 54 organisms):
- Aspergillus fumigatus (strain ATCC MYA-4609 / CBS 101355 / FGSC A1100 / Af293) (Neosartorya fumigata): hom2, Aspartate-semialdehyde dehydrogenase (Q4WWR8; physiological direction right-to-left; experimental; PMID:28045392, PMID:29608391)
- Blastomyces gilchristii (strain SLH14081) (Blastomyces dermatitidis): BDBG_16922, Aspartate-semialdehyde dehydrogenase (A0A179UL48; physiological direction right-to-left; experimental; PMID:29608391, PMID:30107909)
- Candida albicans (strain SC5314 / ATCC MYA-2876) (Yeast): HOM2, Aspartate-semialdehyde dehydrogenase (Q5ALM0; physiological direction right-to-left; experimental; PMID:20124701, PMID:29608391, PMID:32383780, PMID:34469014)
- Cryptococcus deneoformans (strain JEC21 / ATCC MYA-565) (Cryptococcus neoformans var. neoformans serotype D): CNA02450, Aspartate-semialdehyde dehydrogenase (Q5KPK7; physiological direction right-to-left; experimental; PMID:26527262, PMID:29608391)
- Escherichia coli (strain K12): asd, Aspartate-semialdehyde dehydrogenase (P0A9Q9; experimental; PMID:11368768, PMID:6102909)
- Haemophilus influenzae (strain ATCC 51907 / DSM 11121 / KW20 / Rd): asd, Aspartate-semialdehyde dehydrogenase (P44801; experimental; PMID:12071715, PMID:15272161)
- Methanocaldococcus jannaschii (strain ATCC 43067 / DSM 2661 / JAL-1 / JCM 10045 / NBRC 100440) (Methanococcus jannaschii): asd, Aspartate-semialdehyde dehydrogenase (Q57658; experimental; PMID:16225889)
- Mycobacterium tuberculosis (strain ATCC 25618 / H37Rv): asd, Aspartate-semialdehyde dehydrogenase (P9WNX5; experimental; PMID:15752328, PMID:18323599)
- Pseudomonas aeruginosa (strain ATCC 15692 / DSM 22644 / CIP 104116 / JCM 14847 / LMG 12228 / 1C / PRS 101 / PAO1): asd, Aspartate-semialdehyde dehydrogenase (Q51344; experimental; PMID:12071715)
- Saccharomyces cerevisiae (strain ATCC 204508 / S288c) (Baker's yeast): HOM2, Aspartate-semialdehyde dehydrogenase (P13663; physiological direction right-to-left; experimental; PMID:4145650)
- Trichophyton rubrum (strain ATCC MYA-4607 / CBS 118892) (Athlete's foot fungus): TERG_03598, Aspartate-semialdehyde dehydrogenase (A0A080WMA9; physiological direction right-to-left; experimental; PMID:26869335)
- Vibrio cholerae serotype O1 (strain ATCC 39315 / El Tor Inaba N16961): asd2, Aspartate-semialdehyde dehydrogenase 2 (P23247; experimental; PMID:12071715); asd1, Aspartate-semialdehyde dehydrogenase 1 (Q9KQG2; experimental; PMID:12071715)
- Actinobacillus pleuropneumoniae (Haemophilus pleuropneumoniae): asd, Aspartate-semialdehyde dehydrogenase (Q44151)
- Aquifex aeolicus (strain VF5): asd, Aspartate-semialdehyde dehydrogenase (O67716; by sequence model)
- Archaeoglobus fulgidus (strain ATCC 49558 / DSM 4304 / JCM 9628 / NBRC 100126 / VC-16): asd, Aspartate-semialdehyde dehydrogenase (O28766; by sequence model)
- Azotobacter vinelandii: asd, Aspartate-semialdehyde dehydrogenase (P96198; by sequence model)
- Bacillus subtilis (strain 168): asd, Aspartate-semialdehyde dehydrogenase (Q04797; by sequence model)
- Bordetella pertussis (strain Tohama I / ATCC BAA-589 / NCTC 13251): asd, Aspartate-semialdehyde dehydrogenase (P41399; by sequence model)
- Buchnera aphidicola subsp. Acyrthosiphon pisum (strain APS) (Acyrthosiphon pisum symbiotic bacterium): asd, Aspartate-semialdehyde dehydrogenase (P57523; by sequence model)
- Buchnera aphidicola subsp. Baizongia pistaciae (strain Bp): asd, Aspartate-semialdehyde dehydrogenase (Q89AB8; by sequence model)
- Buchnera aphidicola subsp. Schizaphis graminum (strain Sg): asd, Aspartate-semialdehyde dehydrogenase (Q8K9B5; by sequence model)
- Campylobacter jejuni subsp. jejuni serotype O:2 (strain ATCC 700819 / NCTC 11168): asd, Aspartate-semialdehyde dehydrogenase (Q59291; by sequence model)
- Corynebacterium flavescens: asd, Aspartate-semialdehyde dehydrogenase (P41400; by sequence model)
- Corynebacterium glutamicum (strain ATCC 13032 / DSM 20300 / JCM 1318 / BCRC 11384 / CCUG 27702 / LMG 3730 / NBRC 12168 / NCIMB 10025 / NRRL B-2784 / 534): asd, Aspartate-semialdehyde dehydrogenase (P0C1D8; by sequence model)
- Corynebacterium melassecola: asd, Aspartate-semialdehyde dehydrogenase (P0C1D9; by sequence model)
- Escherichia coli O157:H7: asd, Aspartate-semialdehyde dehydrogenase (P0A9R0; by sequence model)
- Escherichia coli O6:H1 (strain CFT073 / ATCC 700928 / UPEC): asd, Aspartate-semialdehyde dehydrogenase (Q8FCR6; by sequence model)
- Helicobacter pylori (strain ATCC 700392 / 26695) (Campylobacter pylori): asd, Aspartate-semialdehyde dehydrogenase (O25801; by sequence model)
- Helicobacter pylori (strain J99 / ATCC 700824) (Campylobacter pylori J99): asd, Aspartate-semialdehyde dehydrogenase (Q9ZK28; by sequence model)
- Legionella pneumophila: asd, Aspartate-semialdehyde dehydrogenase (O31219; by sequence model)
- Leptospira interrogans serogroup Icterohaemorrhagiae serovar Lai (strain 56601): asd, Aspartate-semialdehyde dehydrogenase (P41394; by sequence model)
- Leptospira interrogans serogroup Icterohaemorrhagiae serovar copenhageni (strain Fiocruz L1-130): asd, Aspartate-semialdehyde dehydrogenase (Q75FC8; by sequence model)
- Methanothermobacter thermautotrophicus (strain ATCC 29096 / DSM 1053 / JCM 10044 / NBRC 100330 / Delta H) (Methanobacterium thermoautotrophicum): asd, Aspartate-semialdehyde dehydrogenase (O26890; by sequence model)
- Mycobacterium bovis (strain ATCC BAA-935 / AF2122/97): asd, Aspartate-semialdehyde dehydrogenase (P0A543; by sequence model)
- Mycobacterium tuberculosis (strain CDC 1551 / Oshkosh): asd, Aspartate-semialdehyde dehydrogenase (P9WNX4)
- Mycolicibacterium smegmatis (Mycobacterium smegmatis): asd, Aspartate-semialdehyde dehydrogenase (P41404; by sequence model)
- Neisseria meningitidis serogroup A / serotype 4A (strain DSM 15465 / Z2491): asd, Aspartate-semialdehyde dehydrogenase (P57008; by sequence model)
- Neisseria meningitidis serogroup B (strain ATCC BAA-335 / MC58): asd, Aspartate-semialdehyde dehydrogenase (P30903; by sequence model)
- Prochlorococcus marinus (strain SARG / CCMP1375 / SS120): asd, Aspartate-semialdehyde dehydrogenase (P49420; by sequence model)
- Rickettsia bellii (strain RML369-C): asd, Aspartate-semialdehyde dehydrogenase (Q1RIB3; by sequence model)
- Rickettsia conorii (strain ATCC VR-613 / Malish 7): asd, Aspartate-semialdehyde dehydrogenase (Q92IJ0; by sequence model)
- Rickettsia felis (strain ATCC VR-1525 / URRWXCal2) (Rickettsia azadi): asd, Aspartate-semialdehyde dehydrogenase (Q4UM57; by sequence model)
- Rickettsia prowazekii (strain Madrid E): asd, Aspartate-semialdehyde dehydrogenase (Q9ZDL2; by sequence model)
- Rickettsia typhi (strain ATCC VR-144 / Wilmington): asd, Aspartate-semialdehyde dehydrogenase (Q68X56; by sequence model)
- Salmonella typhi: asd, Aspartate-semialdehyde dehydrogenase (P0A1F9; by sequence model)
- Salmonella typhimurium (strain LT2 / SGSC1412 / ATCC 700720): asd, Aspartate-semialdehyde dehydrogenase (P0A1F8)
- Schizosaccharomyces pombe (strain 972 / ATCC 24843) (Fission yeast): hom2, Aspartate-semialdehyde dehydrogenase (P78780; physiological direction right-to-left; by similarity)
- Shewanella sp. (strain DB6705): asd, Aspartate-semialdehyde dehydrogenase (Q56732; by sequence model)
- Shewanella violacea (strain JCM 10179 / CIP 106290 / LMG 19151 / DSS12): asd, Aspartate-semialdehyde dehydrogenase (Q56734; by sequence model)
- Shigella flexneri: asd, Aspartate-semialdehyde dehydrogenase (P0A9R1; by sequence model)
- Streptococcus mutans serotype c (strain ATCC 700610 / UA159): asd, Aspartate-semialdehyde dehydrogenase (P10539; by sequence model)
- Streptomyces akiyoshiensis: asd, Aspartate-semialdehyde dehydrogenase (Q53612; by sequence model)
- Synechocystis sp. (strain ATCC 27184 / PCC 6803 / Kazusa): asd, Aspartate-semialdehyde dehydrogenase (Q55512)
- Vibrio mimicus: asd, Aspartate-semialdehyde dehydrogenase (Q60080)

Literature: PMID:11368768, PMID:12071715, PMID:15272161, PMID:15752328, PMID:6102909, PMID:18323599
